Polypeptide chain elongation in Acinetobacter baumannii (strain AB0057)

Class: Protein biosynthesis

Member: Elongation factor P, gene efp (AB57_2848), UniProt B7I499
  Location: Cytoplasm
  Function: Involved in peptide bond synthesis. Alleviates ribosome stalling that occurs when 3 or more consecutive Pro residues or the sequence PPG is present in a protein, possibly by augmenting the peptidyl transferase activity of the ribosome. Modification of Lys-34 is required for alleviation.
  Evidence for the pathway: by sequence model
